Caption: Schematic illustration of MT-mediated protection from GC-induced ferroptosis. Melatonin inhibits the ferroptosis pathway in rat bone marrow mesenchymal stem cells by activating the PI3K/AKT/mTOR signaling axis to attenuate steroid-induced osteoporosis.
Paper: Melatonin Inhibits the Ferroptosis Pathway in Rat Bone Marrow Mesenchymal Stem Cells by Activating the PI3K/AKT/mTOR Signaling Axis to Attenuate Steroid-Induced Osteoporosis. Meng Li, et al. Oxid Med Cell Longev. 2022;2022:8223737. PMC9410838, F9
Pathway figure: Melatonin Inhibits the Ferroptosis Pathway in Rat Bone Marrow Mesenchymal Stem Cells by Activating the PI3K/AKT/mTOR Signaling Axis to Attenuate Steroid-Induced Osteoporosis
